MNXR189374: selenate reductase (cytochrome c)

Reaction: AH2 + selenate = selenite + A + H2O
Not balanced or not checked.
Compounds:
- AH2 (MNXM1105763; chebi:17499), H4*, charge 0, SMILES [H][*]([H])([H])[H]
- selenate (MNXM2282; chebi:15075), O4Se, charge -2, SMILES O=[Se](=O)([O-])[O-]
- selenite (MNXM1157; chebi:18212), O3Se, charge -2, SMILES O=[Se]([O-])[O-]
- A (MNXM35; chebi:13193), H4*, charge 0, SMILES [H][*]([H])([H])[H]
- H2O (WATER; mnx:WATER), H2O, charge 0, SMILES [H]O[H]
EC numbers: 1.97.1.9 (selenate reductase (cytochrome c))

The same reaction in each source database:
- Rhea 14029: selenite + A + H2O = selenate + AH2
